Left side:
- NAADPH [NAADPH(5−)]: CHEBI:235461; formula C21H24N6O18P3, charge -5; SMILES Nc1ncnc2c1ncn2[C@@H]1O[C@H](COP(=O)([O-])OP(=O)([O-])OC[C@H]2O[C@@H](N3C=CCC(C(=O)[O-])=C3)[C@H](O)[C@@H]2O)[C@@H](O)[C@H]1OP(=O)([O-])[O-]
- O2 [dioxygen]: CHEBI:15379; formula O2, charge 0; SMILES O=O
- H(+) [hydron]: CHEBI:15378; formula H, charge 1; SMILES [H+]
Right side:
- NAADP(+) [nicotinate-adenine dinucleotide phosphate(4−)]: CHEBI:75967; formula C21H23N6O18P3, charge -4; SMILES Nc1ncnc2c1ncn2[C@@H]1O[C@H](COP(=O)([O-])OP(=O)([O-])OC[C@H]2O[C@@H]([n+]3cccc(C(=O)[O-])c3)[C@H](O)[C@@H]2O)[C@@H](O)[C@H]1OP(=O)([O-])[O-]
- H2O2 [hydrogen peroxide]: CHEBI:16240; formula H2O2, charge 0; SMILES OO
Reaction SMILES (left to right): NC1=NC=NC2=C1N=CN2[C@@H]1O[C@H](COP(=O)([O-])OP(=O)([O-])OC[C@H]2O[C@@H](N3C=CCC(C(=O)[O-])=C3)[C@H](O)[C@@H]2O)[C@@H](O)[C@H]1OP(=O)([O-])[O-].O=O.[H+]>>NC1=NC=NC2=C1N=CN2[C@@H]1O[C@H](COP(=O)([O-])OP(=O)([O-])OC[C@H]2O[C@@H]([N+]3=CC(C(=O)[O-])=CC=C3)[C@H](O)[C@@H]2O)[C@@H](O)[C@H]1OP(=O)([O-])[O-].[H]OO[H]
Status: approved, chemically balanced.

Enzymes curated in Swiss-Prot (8 proteins, 5 organisms):
- Homo sapiens (Human): DUOX2, Dual oxidase 2 (Q9NRD8; experimental; PMID:34784249); DUOX1, Dual oxidase 1 (Q9NRD9; experimental; PMID:34784249)
- Canis lupus familiaris (Dog) (Canis familiaris): DUOX1, Dual oxidase 1 (Q9MZF4; by similarity)
- Mus musculus (Mouse): Duox1, Dual oxidase 1 (A2AQ92; by similarity)
- Rattus norvegicus (Rat): Duox1, Dual oxidase 1 (Q8CIY2; by similarity); Duox2, Dual oxidase 2 (Q9ES45; by similarity)
- Sus scrofa (Pig): DUOX2, Dual oxidase 2 (Q8HZK2; by similarity); DUOX1, Dual oxidase 1 (Q8HZK3; by similarity)

Literature: PMID:34784249

These participants make up RHEA:86235: NAADPH + O2 + H(+) = NAADP(+) + H2O2
